# (GlcA)1 (GlcNAc)1
KEGG glycan G02632

Properties:
- Mass: 397.3
- Composition: (GlcA)1 (GlcNAc)1

Pathways:
- Glycosaminoglycan degradation (map00531)
- Metabolic pathways (map01100)

Modules:
- Heparan sulfate degradation (M00078)
